Pyruvate dehydrogenase E1 component subunit alpha, somatic form, mitochondrial (gene PDHA1, UniProt P08559, HMDBP00046, locus Xp22.1); also called PDHE1-A type I

Organism: Homo sapiens
Type: enzyme
EC: 1.2.4.1
Location: Mitochondrion matrix
General function: Involved in oxidoreductase activity, acting on the aldehyde or oxo group of donors, disulfide as acceptor
Specific function: The pyruvate dehydrogenase complex catalyzes the overall conversion of pyruvate to acetyl-CoA and CO(2), and thereby links the glycolytic pathway to the tricarboxylic cycle.
Domains: E1_dh (PF00676)

Reactions:
reaction R00209 (experimental data)
Pyruvic acid + [dihydrolipoyllysine-residue acetyltransferase] lipoyllysine = [dihydrolipoyllysine-residue acetyltransferase] S-acetyldihydrolipoyllysine + CO(2) (experimental data)
reaction R00014 (experimental data)
Pyruvic acid + Enzyme N6-(lipoyl)lysine = [Dihydrolipoyllysine-residue acetyltransferase] S-acetyldihydrolipoyllysine + Carbon dioxide (experimental data; R01699)
2-(a-Hydroxyethyl)thiamine diphosphate + Enzyme N6-(lipoyl)lysine = [Dihydrolipoyllysine-residue acetyltransferase] S-acetyldihydrolipoyllysine + Thiamine pyrophosphate (experimental data; R03270)

Associated metabolites:
Pyruvic acid; 2-(a-Hydroxyethyl)thiamine diphosphate; Lipoamide; S-Acetyldihydrolipoamide; Thiamine pyrophosphate; 2-Ketobutyric acid (PMID 3718468); alpha-Ketoisovaleric acid (PMID 6822537); NAD; Acetyl-CoA; Coenzyme A; NADH; Carbon dioxide; S-Acetyldihydrolipoamide-E

Pathways:
2-ketoglutarate dehydrogenase complex deficiency (SMP00549); Butanoate metabolism (map00650); Citrate cycle (TCA cycle) (map00020); Citric Acid Cycle (SMP00057); Congenital lactic acidosis (SMP00546); Fumarase deficiency (SMP00547); Glutaminolysis and Cancer (SMP02298); Glycolysis / Gluconeogenesis (map00010); HIF-1 signaling pathway (map04066); Leigh Syndrome (SMP00196); Mitochondrial complex II deficiency (SMP00548); Primary hyperoxaluria II, PH2 (SMP00558); Pyruvate Decarboxylase E1 Component Deficiency (PDHE1 Deficiency) (SMP00334); Pyruvate Dehydrogenase Complex Deficiency (SMP00212); Pyruvate dehydrogenase deficiency (E2) (SMP00551); Pyruvate dehydrogenase deficiency (E3) (SMP00550); Pyruvate kinase deficiency (SMP00559); Pyruvate metabolism (map00620); Pyruvate metabolism (map00620); The oncogenic action of 2-hydroxyglutarate (SMP02291); The oncogenic action of D-2-hydroxyglutarate in  Hydroxygluaricaciduria (SMP02359); The Oncogenic Action of Fumarate (SMP02295); The oncogenic action of L-2-hydroxyglutarate in  Hydroxygluaricaciduria (SMP02358); The Oncogenic Action of Succinate (SMP02292); Transfer of Acetyl Groups into Mitochondria (SMP00466); Warburg Effect (SMP00654)

Gene Ontology:
Biological process: tricarboxylic acid cycle; glycolysis; acetyl-CoA biosynthetic process from pyruvate; regulation of acetyl-CoA biosynthetic process from pyruvate
Cellular component: mitochondrial matrix; pyruvate dehydrogenase complex
Component: organelle; membrane-bounded organelle; intracellular membrane-bounded organelle
Function: catalytic activity; oxidoreductase activity; pyruvate dehydrogenase activity; pyruvate dehydrogenase (acetyl-transferring) activity; oxidoreductase activity, acting on the aldehyde or oxo group of donors; oxidoreductase activity, acting on the aldehyde or oxo group of donors, disulfide as acceptor
Molecular function: pyruvate dehydrogenase (acetyl-transferring) activity; pyruvate dehydrogenase activity
Process: metabolic process; small molecule metabolic process; alcohol metabolic process; monosaccharide metabolic process; hexose metabolic process; glucose metabolic process; oxidation reduction; glucose catabolic process; glycolysis

References:
PMID 15489334, PMID 19608861, PMID 19690332, PMID 18691976, PMID 19369195, PMID 15302935, PMID 17081983, PMID 18088087, PMID 19413330, PMID 3422424, PMID 12651851, PMID 15772651, PMID 18083107, PMID 2227443, PMID 2748588, PMID 3034892, PMID 2745444, PMID 2828359, PMID 10077682, PMID 17487921, PMID 18220336, PMID 1301207, PMID 1909401, PMID 1551669, PMID 1293379, PMID 1338114, PMID 8498846, PMID 8504306, PMID 8032855, PMID 7545958, PMID 8199595, PMID 7967473, PMID 7887409, PMID 7573035, PMID 7757088, PMID 8664900, PMID 8844217, PMID 9266390, PMID 9671272